# Isavuconazole (INN)
KEGG drug D10750
Also called: Cresemba (TN)

[Properties]
Formula: C22H17F2N5OS
Exact mass: 437.1122
Mol weight: 437.47

[Efficacy]
Antifungal

[Targets]
sterol 14alpha-demethylase

[Class]
Antifungal
DG01523  Triazole antifungal

[Classification]
Anatomical Therapeutic Chemical (ATC) classification > J ANTIINFECTIVES FOR SYSTEMIC USE > J02 ANTIMYCOTICS FOR SYSTEMIC USE > J02A ANTIMYCOTICS FOR SYSTEMIC USE > J02AC Triazole and tetrazole derivatives > J02AC05 Isavuconazole
Drug groups > Antifungal > DG01523  Triazole antifungal
Antimicrobials > Antifungals > Ergosterol biosynthesis inhibitor > Triazole
Antimicrobials abbreviations > Antifungals > Ergosterol biosynthesis inhibitor > Triazole

[Comment]
ATC code: J02AC05

[Cross-references]
CAS: 241479-67-4
PubChem: 273220346
PDB-CCD: QKM[PDBj]
